Complex: NLRP1 inflammasome, variant 1
Organism: Danio rerio
Complex Portal accession: CPX-4947

A pro-inflammatory thiol protease complex that assembles in the cytosol in response to pathogens and other damage-associated signals and plays a critical role in innate immunity and inflammation. Activating platform for caspa through proximity-induced self-cleavage in an ATP-dependent reaction. Activated caspa causes the initial cleavage of pro-il1b (E0WCW4), the first step in the activation process of this protein. This is followed by the recruitment of caspb (CPX-4948), which is activated and further cleaves il1b resulting in il1b maturation and secretion in the extracellular milieu.

Properties: NLRP1 infammasomes are composed of the signal sensor nlrp1, and the adapter pycard (asc), which recruit effector proinflammatory caspases caspa and/or caspb (CPX-4948). The FIIND (domain with function to find) region in nlrp1 is involved in homomerization and autocatalytic cleavage in this region occurs constitutively, prior to activation signals. Once cleaved, N- and C-terminal products remain associated. Nlrp1 binds the pyrin domain (PYD) of the subunit pycard (ASC) with its N-terminal PYD. In turn, pycard (ASC) links pro-caspa to the complex via CARD-CARD interactions.

Gene Ontology: pattern recognition receptor signaling pathway (GO:0002221); positive regulation of interleukin-1 beta production (GO:0032731); positive regulation of inflammatory response (GO:0050729); cysteine-type endopeptidase activity (GO:0004197); endopeptidase activator activity (GO:0061133); NLRP1 inflammasome complex (GO:0072558); cytoplasm (GO:0005737)

Components:
nlrp1 (NACHT, LRR and PYD domains-containing protein 1 homolog, UniProt A0A386CAB9)
caspa (Caspase a, UniProt Q9I9L7)
pycard (Apoptosis-associated speck-like protein containing a CARD, UniProt Q9I9N6)

EC: 3.4.22.36
Evidence: biological system reconstruction evidence based on inference from background scientific knowledge used in manual assertion (ECO:0005547)
References: PMID 30150286, PMID 12464617